Organism: Saccharomyces cerevisiae S288C
EC: 6.3.5.2
Location: Cytoplasm
General function: Involved in catalytic activity
Specific function: ATP + xanthosine 5'-phosphate + L-glutamine + H(2)O = AMP + diphosphate + GMP + L-glutamate

Reactions
Adenosine triphosphate + Xanthylic acid + water + L-Glutamine => Adenosine monophosphate + Pyrophosphate + Guanosine monophosphate + L-Glutamic acid + hydron

Pathways
Purine metabolism (ec00230)

Metabolites
L-Glutamine; Adenosine monophosphate; Adenosine triphosphate; Pyrophosphate; Guanosine monophosphate; L-Glutamic acid; Xanthylic acid; hydron; water

Gene Ontology
Function: ligase activity, forming carbon-nitrogen bonds; carbon-nitrogen ligase activity, with glutamine as amido-N-donor; binding; nucleoside binding; purine nucleoside binding; adenyl nucleotide binding; adenyl ribonucleotide binding; ATP binding; GMP synthase (glutamine-hydrolyzing) activity; catalytic activity; ligase activity
Process: cellular amino acid metabolic process; glutamine family amino acid metabolic process; glutamine metabolic process; nitrogen compound metabolic process; cellular nitrogen compound metabolic process; nucleobase, nucleoside, nucleotide and nucleic acid metabolic process; nucleobase, nucleoside and nucleotide metabolic process; nucleoside phosphate metabolic process; nucleotide metabolic process; purine nucleotide metabolic process; purine nucleotide biosynthetic process; GMP biosynthetic process; purine nucleoside monophosphate biosynthetic process; purine ribonucleoside monophosphate biosynthetic process; biosynthetic process; cellular metabolic process; metabolic process; cellular amino acid and derivative metabolic process

References
PMID 8112582, PMID 9169872, PMID 7483834, PMID 18407956

Protein: GMP synthase [glutamine-hydrolyzing] (GUA1, YMR217W, UniProt P38625); also called GMP synthetase, Glutamine amidotransferase